enviPath rule Nitroguanidine derivative > Urea derivative: [#7:9]-[#6:1](=[#7:7])-[#7]([H])-[#7+](-[#8-])=O>>[H][#7:7]-[#6:1](-[#7:9])=O

[#7:9]-[#6:1](=[#7:7])-[#7]([H])-[#7+](-[#8-])=O
[H][#7:7]-[#6:1](-[#7:9])=O